GINS complex

Organism: Homo sapiens

Subunits:
DNA replication complex GINS protein PSF1 (GINS1, UniProt Q14691). The GINS complex plays an essential role in the initiation of DNA replication, and progression of DNA replication forks. GINS complex seems to bind preferentially to single-stranded DNA. GINS1 is essential for function.
DNA replication complex GINS protein PSF2 (GINS2, UniProt Q9Y248). The GINS complex plays an essential role in the initiation of DNA replication, and progression of DNA replication forks. GINS complex seems to bind preferentially to single-stranded DNA.
DNA replication complex GINS protein PSF3 (GINS3, UniProt Q9BRX5). The GINS complex plays an essential role in the initiation of DNA replication, and progression of DNA replication forks. GINS complex seems to bind preferentially to single-stranded DNA.
DNA replication complex GINS protein SLD5 (GINS4, UniProt Q9BRT9). The GINS complex plays an essential role in the initiation of DNA replication, and progression of DNA replication forks. GINS4 is important for GINS complex assembly. GINS complex seems to bind preferentially to single-stranded DNA.